Bonnevie-Ullrich Syndrome
Organism: Homo sapiens
Source: DisGeNet, disease

Members (5):
CAT, GH1, NOS2, SOD1, SOD2